# PLIN1
Organism: Homo sapiens
Identifier: O60240
Protein name: Perilipin-1

Regulation collected from pathway and interaction resources:
- PRKACA (cAMP-dependent protein kinase catalytic subunit alpha) inhibits (majority of sources) or activates PLIN1 [HPRD, KEGG, PhosphoPoint, PhosphoSite, Reactome, SIGNOR, iPTMnet; PMID 11751901]
- Signalling regulators without a cited paper, each activates PLIN1: PPARG, RXRA, RXRB, RXRG [Wang]; PRKG1 [KEGG]
- PPARG (Peroxisome proliferator-activated receptor gamma) induces transcription of PLIN1 [ARACNe-GTEx, ExTRI, KEGG, NTNU.Curated, DoRothEA confidence D; PMID 14704148, 14726448, 14729975, 15111493, 16567422, 18187772, 19324970]
- PPARA (Peroxisome proliferator-activated receptor alpha) induces transcription of PLIN1 [ExTRI, NTNU.Curated; PMID 14726448, 14729975, 16567422, 19324970]
- NFKB1 (Nuclear factor NF-kappa-B p105 subunit) induces transcription of PLIN1 [TRRUST, DoRothEA confidence D; PMID 17272828]
- RELA (Transcription factor p65) induces transcription of PLIN1 [TRRUST, DoRothEA confidence D; PMID 17272828]
- RORA (Nuclear receptor ROR-alpha) induces transcription of PLIN1 [ExTRI, NTNU.Curated; PMID 19324970]
- Small molecules without a cited paper, each acts on PLIN1: 3005573 [CancerDrugsDB]
- Phosphorylation at Ser81 by PRKACA [HPRD, KEA, PhosphoSite, Reactome, SIGNOR; PMID 11751901]
- Phosphorylation at Ser220 by PRKACA [SIGNOR; PMID 11751901]
- Phosphorylation at Ser277 by PRKACA [Reactome, SIGNOR; PMID 11751901]
- Binding partners, no direction known: ABHD5 [BioGRID, HINT, HPRD, Lit-BM-17; PMID 21757733, 15136565, 17189257, 19717842]; LIPE [HINT, Lit-BM-17; PMID 17189257, 19717842]; PRKAG2 [KEGG]

Intercellular roles and location: intracellular